TLR4-mediated inflammatory signaling pathway in the rumen epithelium
Effects of ruminal pH on gene expression in the rumen epithelium, peripheral blood mononuclear cell subpopulations, and blood metabolites from Holstein calves during weaning transition. Yo-Han KIM, et al. J Vet Med Sci. 2019 Jun;81(6):808-816. PMC6612501, Fig. 1

TLR4-mediated inflammatory signaling pathway in the rumen epithelium. Differentially expressed genes (P<0.05; fold change ≥2) identified by comparison of the Starter (n=4) and Forage (n=3) groups could be mapped to a known molecular function in the top upstream regulator using IPA software. z-Scores represent the activation or inhibition of genes as upstream regulators. Gray symbols denote significant activation (z-score ≥2) of genes, and white symbols denote no activation as an upstream regulator. IFNγ, interferon gamma; IFNγR, interferon gamma receptor; LPS, lipopolysaccharide; TLR4, toll-like receptor 4; MyD88, myeloid differentiation primary response 88; STAT1, signaling transducers and activators of transcription family of transcription factor 1; IRF3, interferon regulatory factor 3; NFκB, nuclear factor kappa-light-chain-enhancer of activated B cells; AP1, activator protein 1.

Candidate Homo sapiens genes, from OCR of the figure and alias matching: IFNG, TLR4, MYD88, STAT1, IRF3
